# LDHAL6A
Organism: Homo sapiens
Identifier: Q6ZMR3
Protein name: L-lactate dehydrogenase A-like 6A

Regulation collected from pathway and interaction resources:
- Binding partners, no direction known: HIF1A [KEGG]; MYC [KEGG]; SETD2 [KEGG]

Intercellular roles and location: intracellular